Text mining of the figure suggests these Homo sapiens genes: LATS1, LATS2, YAP1, TEAD1, TEAD2, TEAD3, TEAD4, VGLL3, HDAC9, HDAC1, HDAC2, HDAC3, HDAC8, HDAC4, HDAC5, HDAC7, HDAC6, HDAC10, SIRT1, SIRT2, SIRT3, SIRT4, SIRT5, SIRT6, SIRT7, HDAC11, NCOR2, ESR1, ERAL1

Caption: A proposed model for ERα regulation by Hippo-YAP via VGLL3 and NCOR2. Pharmacological targeting of LATS with kinase inhibitor VT02956 or VGLL3 induction with benzamide derivative histone deacetylase (HDAC) inhibitors suppresses ERα dependent tumour growth.
Paper: Transcriptional repression of estrogen receptor alpha by YAP reveals the Hippo pathway as therapeutic target for ER+ breast cancer. Shenghong Ma, et al. Nat Commun. 2022;13:1061. PMC8881512, F7
Pathway figure: The Hippo-YAP-VGLL3 axis in the regulation of ESR1 expression and ER+ BRCA growth
